# MRPL12
Organism: Homo sapiens
Identifier: P52815
Protein name: Large ribosomal subunit protein bL12m

Regulation collected from pathway and interaction resources:
1. AR (Androgen receptor) regulates transcription of MRPL12 [HTRIdb; PMID 20610535]
2. Binding partners, no direction known: MRPL12 [HINT, HPRD; PMID 32737313, 32812867, 33602856, 34127662, 34135318, 35676484, 37141370, 37503168, 8626705, 16169070]; POLRMT [HINT, IntAct; PMID 22003127, 33961781]; TMEM51 [HPRD, SPIKE; PMID 16169070, 17145710]

Intercellular roles and location: intracellular